Cfh (MGI:MGI:88385)
GO-CAM causal activity model. Organism: Mus musculus.

Annotated activities:
- Cfh has complement component C3b binding; input C3 [physical interaction: PMID 16023208]
- Cfh has heparin binding [direct assay: PMID 16023208]
- Cfh acts causally upstream of or within regulation of complement activation [sequence orthology: PMID 25284781]
- Cfh acts causally upstream of or within regulation of complement-dependent cytotoxicity [sequence orthology: PMID 25284781]